Causal activity model. Organism: Danio rerio.

1. activity of wnt9b [mutant phenotype: PMID 37680191]
   is causally upstream of or within embryonic heart tube formation [mutant phenotype: PMID 37680191]

2. activity of wnt9a [mutant phenotype: PMID 37680191]
   is causally upstream of or within embryonic heart tube formation [mutant phenotype: PMID 37680191]

Gene products: wnt9a, wnt9b

Model: Heart tube formation enabled by wnt9b Drer